Dihydropyrimidinase Deficiency (SMP0000178, PW000189)

Organism: Homo sapiens
Category: Metabolite Pathway / Disease

Description:
Dihydropyrimidinase Deficiency (DHPA, Dihydropyrimidinuria Deficiency, DPH Deficiency) is an autosomal recessive disease caused by a mutation in the DPYS gene which codes for dihydropyrimidinase. A deficiency in this enzyme results in accumulation of dihydrothymine, dihydrouracil, thymine, and uracil in urine. Symptoms, which present at birth, include metabolic acidosis, difficulty feeding, and seizures.

Steps:
1. Uridine 5'-diphosphate + Water => Phosphate + Uridine 5'-monophosphate; catalyst: Soluble calcium-activated nucleotidase 1 (CANT1); EC 3.6.1.6; in Cytosol
2. Adenosine triphosphate + Uridine 5'-monophosphate => Adenosine diphosphate + Uridine 5'-diphosphate; catalyst: UMP-CMP kinase 2, mitochondrial (CMPK2); in Cytosol
3. Uridine 5'-monophosphate + Water => Phosphate + Uridine; catalyst: Cytosolic purine 5'-nucleotidase (NT5C2); EC 3.1.3.5; in Cytosol
4. Phosphate + Uridine => Uracil + Ribose 1-phosphate; catalyst: Uridine phosphorylase 2 (UPP2); EC 2.4.2.3; in Cytosol
5. Uracil + NADP => Dihydrouracil + NADPH; catalyst: Dihydropyrimidine dehydrogenase [NADP(+)] (DPYD); EC 1.3.1.2; in Cytosol
6. Dihydrouracil + Water => Ureidopropionic acid; catalyst: Dihydropyrimidinase (DPYS); EC 3.5.2.2; in Cytosol
7. Ureidopropionic acid + Water => Ammonia + β-Alanine + Carbon dioxide; catalyst: Beta-ureidopropionase (UPB1); EC 3.5.1.6; in Cytosol
8. Adenosine triphosphate + Uridine => Adenosine diphosphate + Uridine 5'-monophosphate; catalyst: Uridine-cytidine kinase-like 1 (UCKL1); EC 2.7.1.48; in Cytosol
9. Adenosine diphosphate + Uridine 5'-diphosphate => Uridine triphosphate + 3'-AMP; catalyst: GTP:AMP phosphotransferase, mitochondrial (AK3); EC 2.7.4.10; in Cytosol
10. Adenosine diphosphate + Uridine triphosphate <=> Adenosine triphosphate + Uridine 5'-diphosphate; catalyst: Nucleoside diphosphate kinase 6 (NME6); EC 2.7.4.6; in Cytosol
11. Adenosine triphosphate + Uridine triphosphate => Phosphate + Adenosine diphosphate + dCTP + Cytidine triphosphate; catalyst: CTP synthase 1 (CTPS1); EC 6.3.4.2; in Cytosol
12. Uridine triphosphate + Water => Pyrophosphate + Uridine 5'-monophosphate; catalyst: Inosine triphosphate pyrophosphatase (ITPA); EC 3.6.1.19; in Cytosol
13. Uridine triphosphate + Water => Phosphoric acid + Uridine 5'-diphosphate; catalyst: Soluble calcium-activated nucleotidase 1 (CANT1); EC 3.6.1.6; in Cytosol
14. L-Glutamine + 2 Adenosine triphosphate + Hydrogen carbonate + Water => Carbamoyl phosphate + Phosphate + 2 Adenosine diphosphate; catalyst: CAD protein (CAD); in Cytosol
15. Carbamoyl phosphate => Ureidosuccinic acid; catalyst: CAD protein (CAD); in Cytosol
16. Ureidosuccinic acid => L-Dihydroorotic acid; catalyst: CAD protein (CAD); in Cytosol
17. Quinone + L-Dihydroorotic acid => quinol + Orotic acid; catalyst: Dihydroorotate dehydrogenase (quinone), mitochondrial (DHODH); EC 1.3.5.2; in Cytosol
18. Phosphoribosyl pyrophosphate + Orotic acid <=> Orotidylic acid; catalyst: Uridine monophosphate synthetase isoform A; in Cytosol
19. Orotidylic acid => Uridine 5'-monophosphate; catalyst: Uridine monophosphate synthetase isoform A; in Cytosol
20. Cytidine monophosphate + Water => Phosphoric acid + Cytidine; catalyst: Cytosolic purine 5'-nucleotidase (NT5C2); EC 3.1.3.5; in Cytosol
21. Cytidine + Water => Ammonia + Uridine; catalyst: Guanine deaminase (GDA); EC 3.5.4.3; in Cytosol
22. Adenosine diphosphate + Cytidine triphosphate <=> Adenosine triphosphate + CDP; catalyst: Nucleoside diphosphate kinase 6 (NME6); EC 2.7.4.6; in Cytosol
23. thioredoxin disulfide + CDP + Water => dCDP + thioredoxin; catalyst: Ribonucleoside-diphosphate reductase large subunit (RRM2, RRM2B); EC 1.17.4.1; in Cytosol
24. Adenosine triphosphate + dCDP => dCTP + Adenosine diphosphate; catalyst: Nucleoside diphosphate kinase 6 (NME6); EC 2.7.4.6; in Cytosol
25. Adenosine diphosphate + CDP <=> Adenosine triphosphate + Cytidine monophosphate; catalyst: UMP-CMP kinase 2, mitochondrial (CMPK2); in Cytosol
26. CDP + Water => Phosphate + Cytidine monophosphate; catalyst: Soluble calcium-activated nucleotidase 1 (CANT1); EC 3.6.1.6; in Cytosol
27. Cytidine triphosphate + Water => Phosphate + CDP; catalyst: Soluble calcium-activated nucleotidase 1 (CANT1); EC 3.6.1.6; in Cytosol
28. Uridine 5'-diphosphate + Thioredoxin disulfide + Water => dUDP + Thioredoxin; catalyst: Ribonucleoside-diphosphate reductase large subunit (RRM2, RRM2B); EC 1.17.4.1; in Cytosol
29. Deoxyuridine triphosphate + Water => Phosphate + dUMP; catalyst: Deoxyuridine 5'-triphosphate nucleotidohydrolase, mitochondrial (DUT); EC 3.6.1.23; in Cytosol
30. Adenosine triphosphate + dUMP <=> Adenosine diphosphate + dUDP; catalyst: Thymidylate synthase (TYMS); EC 2.1.1.45; in Cytosol
31. 5,10-Methylene-THF + dUMP => 5-Thymidylic acid + Dihydrofolic acid; catalyst: Thymidylate synthase (TYMS); EC 2.1.1.45; in Cytosol
32. 5-Thymidylic acid + Water => Phosphate + Thymidine; catalyst: Cytosolic purine 5'-nucleotidase (NT5C2); EC 3.1.3.5; in Cytosol
33. Phosphate + Thymidine => Deoxyribose 1-phosphate + Thymine; catalyst: Thymidine phosphorylase (TYMP); EC 2.4.2.4; in Cytosol
34. Thymine + NADP => Dihydrothymine + NADPH; catalyst: Dihydropyrimidine dehydrogenase [NADP(+)] (DPYD); EC 1.3.1.2; in Cytosol
35. Dihydrothymine + Water => Ureidoisobutyric acid; catalyst: Dihydropyrimidinase (DPYS); EC 3.5.2.2; in Cytosol
36. Ureidoisobutyric acid + Water => Ureidoisobutyric acid + Ammonia + Carbon dioxide; catalyst: Beta-ureidopropionase (UPB1); EC 3.5.1.6; in Cytosol
37. Ureidoisobutyric acid + Water => Ammonia + 3-Aminoisobutanoic acid + Carbon dioxide; catalyst: Beta-ureidopropionase (UPB1); EC 3.5.1.6; in Cytosol
38. Adenosine triphosphate + Thymidine => 5-Thymidylic acid + Adenosine diphosphate; catalyst: Thymidine kinase, cytosolic (TK1); EC 2.7.1.21; in Cytosol
39. 5-Thymidylic acid + Adenosine triphosphate <=> Adenosine diphosphate + dTDP; catalyst: Thymidylate synthase (TYMS); EC 2.1.1.45; in Cytosol
40. dTDP + Water => Phosphate + 5-Thymidylic acid; catalyst: Soluble calcium-activated nucleotidase 1 (CANT1); EC 3.6.1.6; in Cytosol
41. Adenosine triphosphate + dTDP <=> Thymidine 5'-triphosphate + Adenosine diphosphate; catalyst: Nucleoside diphosphate kinase 6 (NME6); EC 2.7.4.6; in Cytosol
42. Thymidine 5'-triphosphate + Water => Phosphate + dTDP; catalyst: Soluble calcium-activated nucleotidase 1 (CANT1); EC 3.6.1.6; in Cytosol
43. Adenosine diphosphate + Deoxyuridine triphosphate => Adenosine triphosphate + dUDP; catalyst: Nucleoside diphosphate kinase 6 (NME6); EC 2.7.4.6; in Cytosol
44. Deoxycytidine + Water => Ammonia + Deoxyuridine; catalyst: Cytidine deaminase (CDA); EC 3.5.4.5; in Cytosol
45. Phosphate + Deoxyuridine => Deoxyribose 1-phosphate + Uracil; catalyst: Thymidine phosphorylase (TYMP); EC 2.4.2.4; in Cytosol
46. Adenosine triphosphate + Deoxyuridine => Adenosine diphosphate + dUMP; catalyst: Thymidine kinase, cytosolic (TK1); EC 2.7.1.21; in Cytosol
47. dCMP + Water => Phosphate + Deoxycytidine; catalyst: Cytosolic purine 5'-nucleotidase (NT5C2); EC 3.1.3.5; in Cytosol
48. Adenosine triphosphate + Deoxycytidine => Adenosine diphosphate + dCMP; catalyst: Uridine-cytidine kinase-like 1 (UCKL1); EC 2.7.1.48; in Cytosol
49. Adenosine triphosphate + dCMP => Adenosine diphosphate + dCDP; catalyst: UMP-CMP kinase 2, mitochondrial (CMPK2); in Cytosol
50. dCMP + Water => Ammonia + dUMP; catalyst: Deoxycytidylate deaminase (DCTD); EC 3.5.4.12; in Cytosol

Linked pathways:
DNA reaction via Cytidine triphosphate, Uridine 5'-diphosphate, Uridine triphosphate, CDP; RNA reaction via Thymidine 5'-triphosphate, dCTP; Glutamate Metabolism (SMP0000072) via L-Glutamine; Valine, Leucine, and Isoleucine Degradation (SMP0000032) via 3-Aminoisobutanoic acid; Pentose Phosphate Pathway (SMP0000031) via Phosphoribosyl pyrophosphate; Alanine Metabolism (SMP0000055) via β-Alanine; Urea Cycle (SMP0000059) via Carbamoyl phosphate

Proteins:
Dihydroorotate dehydrogenase (quinone), mitochondrial (DHODH, Q02127); Ribonucleoside-diphosphate reductase subunit M2 (RRM2, P31350); Nucleoside diphosphate kinase 6 (NME6, O75414); GTP:AMP phosphotransferase, mitochondrial (AK3, Q9UIJ7); Beta-ureidopropionase (UPB1, Q9UBR1); Dihydropyrimidinase (DPYS, Q14117); UMP-CMP kinase 2, mitochondrial (CMPK2, Q5EBM0); Uridine-cytidine kinase-like 1 (UCKL1, Q9NWZ5); Ribonucleoside-diphosphate reductase subunit M2 B (RRM2B, Q7LG56); CAD protein (CAD, P27708); Cytosolic purine 5'-nucleotidase (NT5C2, P49902); Thymidine kinase, cytosolic (TK1, P04183); Thymidine phosphorylase (TYMP, P19971); Soluble calcium-activated nucleotidase 1 (CANT1, Q8WVQ1); Deoxycytidylate deaminase (DCTD, P32321); Deoxyuridine 5'-triphosphate nucleotidohydrolase, mitochondrial (DUT, P33316); Inosine triphosphate pyrophosphatase (ITPA, Q9BY32); Thioredoxin; Thioredoxin disulfide; Dihydropyrimidine dehydrogenase [NADP(+)] (DPYD, Q12882); CTP synthase 1 (CTPS1, P17812); Guanine deaminase (GDA, Q9Y2T3); Thymidylate synthase (TYMS, P04818); Cytidine deaminase (CDA, P32320); Uridine monophosphate synthetase isoform A; Uridine phosphorylase 2 (UPP2, O95045)

Metabolites:
3'-AMP; 3-Aminoisobutanoic acid; 5,10-Methylene-THF; 5-Thymidylic acid; Adenosine diphosphate; Adenosine triphosphate; Ammonia; CDP; Carbamoyl phosphate; Carbon dioxide; Cytidine; Cytidine monophosphate; Cytidine triphosphate; Deoxycytidine; Deoxyribose 1-phosphate; Deoxyuridine; Deoxyuridine triphosphate; Dihydrofolic acid; Dihydrothymine; Dihydrouracil; Hydrogen carbonate; L-Dihydroorotic acid; L-Glutamine; NADP; NADPH; Orotic acid; Orotidylic acid; Phosphate; Phosphoribosyl pyrophosphate; Phosphoric acid; Pyrophosphate; Quinone; Ribose 1-phosphate; Thymidine; Thymidine 5'-triphosphate; Thymine; Uracil; Ureidoisobutyric acid; Ureidopropionic acid; Ureidosuccinic acid; Uridine; Uridine 5'-diphosphate; Uridine 5'-monophosphate; Uridine triphosphate; Water; dCDP; dCMP; dCTP; dTDP; dUDP; dUMP; quinol; thioredoxin; thioredoxin disulfide; β-Alanine

References:
PMID 1770794, PMID 9718352, PMID 9266350, PMID 20362666, PMID 1979741, PMID 15890648, PMID 8619816, PMID 16480261, PMID 1446837, PMID 7487077, PMID 22539336, PMID 28742282, PMID 21654728, PMID 17999954